Regulon: TreR regulon
Organism: Bacillus subtilis subsp. subtilis str. 168
Source: RegPrecise 3
Regulator type: Transcription factor
Regulation mode: repressor
Size: 3 genes in 1 operons
Method: comparative genomics reconstruction; positions are relative to the first gene's start codon
Biological process: Trehalose utilization
Effector: Trehalose-6-phosphate
Regulator family: GntR/Others
Regulator locus tag: BSU07820
Regulog: TreR - Bacillales

Regulated operons:
Operon treP-treA-treR
  Sites: CTACCTGTATATACAGGAAT at -77 (score 4.7); TAAGTTGTATATACAAGTTA at -45 (score 6.9)
  treP (BSU07800): PTS system, trehalose-specific IIB component (EC 2.7.1.69) / PTS system, trehalose-specific IIC component (EC 2.7.1.69)
  treA (BSU07810): Trehalose-6-phosphate hydrolase (EC 3.2.1.93)
  treR (BSU07820): Trehalose operon transcriptional repressor, GntR family
